MNXR133114: lignin peroxidase

Reaction: catechol (MNXM731896) + H2O2 (MNXM732620) = Acceptor (MNXM8975) + 2 H2O (WATER)
Not balanced or not checked.
Compounds:
- catechol (MNXM731896; chebi:18135), C6H6O2, charge 0, SMILES OC1=CC=CC=C1O
- H2O2 (MNXM732620; chebi:16240), H2O2, charge 0, SMILES [H]OO[H]
- Acceptor (MNXM8975; keggC:C00028)
- H2O (WATER; mnx:WATER), H2O, charge 0, SMILES [H]O[H]
EC numbers: 1.11.1.14 (lignin peroxidase)

The same reaction in each source database:
- SABIO-RK 6999: H2O2 + Catechol = 2 H2O + Oxidized donor
